Proposed signaling pathway activated by pulsed ultrasound (PUS) in endothelial cells
Low‐intensity ultrasound induces angiogenesis by activating endothelial integrin signaling in male mice. Yoshitsugu Kojima, et al. Physiol Rep. 2026 Jun;14(12). PMC13305677, F6

Proposed signaling pathway activated by pulsed ultrasound (PUS) in endothelial cells. Schematic diagram illustrating the signaling cascade investigated in this study. PUS stimulation activates β1 integrin, which subsequently triggers downstream signaling involving FAK, Src, and PLCγ1, leading to ERK1/2 phosphorylation. This pathway contributes to endothelial tube formation and angiogenic responses
